# DNTTIP1
Organism: Homo sapiens
Identifier: Q9H147
Protein name: Deoxynucleotidyltransferase terminal-interacting protein 1

Regulation collected from pathway and interaction resources:
- AR (Androgen receptor) regulates transcription of DNTTIP1 [HTRIdb; PMID 20610535]
- E2F4 (Transcription factor E2F4) regulates transcription of DNTTIP1 [HTRIdb; PMID 17531812]
- Binding partners, no direction known: DNTTIP1 [HINT, HPRD; PMID 11473582, 25653165, 32591534]

Intercellular roles and location: intracellular